Pfn3 (MGI:MGI:2178800)
Organism: Mus musculus
Type: Gene Ontology causal activity model

Annotated activities:
- Pfn3 has actin binding [author statement supported by traceable reference: PMID 11867228]